A biochemical reaction

[Equation]
3-Methylfumaryl-CoA + H2O <=> (3S)-Citramalyl-CoA

[Compounds]
* H2O (C00001, H2O)
* (3S)-Citramalyl-CoA (C01011, C26H42N7O20P3S)
* 3-Methylfumaryl-CoA (C18323, C26H40N7O19P3S)

[Substrate-product pairs]
* (3S)-Citramalyl-CoA / 3-Methylfumaryl-CoA (RC02479)

[Pathways]
* Other carbon fixation pathways (map00720)
* Metabolic pathways (map01100)
* Microbial metabolism in diverse environments (map01120)
* Carbon metabolism (map01200)

[Modules]
* 3-Hydroxypropionate bi-cycle (M00376)

The reaction described above: 3-methylfumaryl-CoA hydratase
KEGG reaction R09282
Also called: (3S)-citramalyl-CoA hydro-lyase (3-methylfumaryl-CoA-forming)

[Enzymes]
* 3-methylfumaryl-CoA hydratase (EC 4.2.1.153)

[Orthologs]
* 3-methylfumaryl-CoA hydratase (meh, K09709)

[Cross-references]
* RHEA: 38274
